# Clobetasol
KEGG drug group DG00422

## Class
  Anti-inflammatory
  DG01955  Corticosteroid
  DG02068  Glucocorticoid

## Members
  D07715  Clobetasol (INN)
  D01272  Clobetasol propionate (JP18/USP)  <JP/US>

## Comment
  ATC code: D07AD01 S01BA17
